DALRD3: pathway-derived functional interactions
Reactome functional interaction network. Organism: Homo sapiens.

- DALRD3 is acted on by [expression control] TCF12.